iEcSMS35_1347: Anaplerotic Reactions
Organism: Escherichia coli SMS-3-5
8 reactions and 10 genes.

- Isocitrate → Glyoxylate + Succinate in the cytosol. Isocitrate lyase (EC 4.1.3.1), encoded by aceA.
- Acetyl-CoA + Glyoxylate + H2O → CoA + H+ + L-Malate in the cytosol. Malate synthase (EC 2.3.3.9), encoded by aceB or glcB.
- L-Malate + NAD+ → CO2 + NADH + Pyruvate in the cytosol. Malic enzyme (NAD) (EC 1.1.1.38, 1.1.1.39), encoded by sfcA.
- L-Malate + NADP+ → CO2 + NADPH + Pyruvate in the cytosol. Malic enzyme (NADP) (EC 1.1.1.40), encoded by maeB.
- H2O + Diphosphate → H+ + 2 Phosphate in the cytosol. Inorganic diphosphatase (EC 3.6.1.1), encoded by surE or ppa or ppx.
- H2O + Inorganic triphosphate → H+ + Phosphate + Diphosphate in the cytosol. Inorganic triphosphatase (EC 3.6.1.25), encoded by ppx or surE.
- CO2 + H2O + Phosphoenolpyruvate → H+ + Oxaloacetate + Phosphate in the cytosol. Phosphoenolpyruvate carboxylase (EC 4.1.1.31), encoded by ppc.
- ATP + Oxaloacetate → ADP + CO2 + Phosphoenolpyruvate in the cytosol. Phosphoenolpyruvate carboxykinase (EC 4.1.1.49), encoded by pckA.

Genes: aceA, aceB, glcB, sfcA, maeB, surE, ppa, ppx, ppc, pckA